Vitamin K
Danio rerio, Comparative Toxicogenomics Database, MeSH D014812

Effects on cell and tissue processes:
- Vitamin K inhibits the reaction [ABCC6A gene mutant form results in increased positive regulation of biomineral tissue development], in Skeleton (PMID 25758222)
